A compound

Properties:
  Formula: C22H32O3
  Exact mass: 344.2351
  Mol weight: 344.4877

This compound is 3beta-(Acetyloxy)-5alpha-androst-16-ene-16-carboxaldehyde.
KEGG compound C15001

Cross-references:
  PubChem: 17395998
  ChEBI: 79524
  NIKKAJI: J2.791.504C
